Pathway figure: Differentially expressed genes involved in the p53 signaling pathway were annotated by KEGG
Paper: Zebrafish Oxr1a Knockout Reveals Its Role in Regulating Antioxidant Defenses and Aging. Hao Xu, et al. Genes (Basel). 2020 Oct;11(10):1118. PMC7598701, F10
Automatic matches of the figure's words to Homo sapiens gene names (unchecked): CDK2, ATM, ATR, BID, MYC, CASP9, PIGS, MDM2, PERP, AIFM2, PTEN, SIAH1, COP1

Caption: The differentially expressed genes involved in the p53 signaling pathway were annotated by KEGG. The DEGs included cdkn1a, fas, gadd45aa, gadd45ba, gadd45bb, casp3b, casp8l2, pmaip1, LOC100535166, serpine1, serpinel3 and sesn2. Red indicates upregulated genes.
